Possible Homo sapiens genes, matched automatically to the figure's text: G3BP1, TIA1, RACK1, FUS
Possible Mus musculus genes, matched automatically to the figure's text: G3bp1, Tia1, Rack1, Fus

Caption: Possible mechanisms of acute and chronic stress-inducing different types of SGs. (A) When subjected to acute stresses, the stalled 48S PICs in eukaryotic cells serve as the 'nucleus' of SGs. The SG 'shell' consists of various dynamic RBPs. The assembly of SG 'cores' and 'shells' is largely driven by LLPS. The mRNA in SGs is able to resume translation after the stress is relieved. (B) Chronic stress may induce mutations and aggregation of DNA-binding proteins and RBPs, leading to abnormal LLPS and generating aberrant SGs. The deposited tau may cross-link with RBPs. As chronic stress persists, RBPs in normal SGs may also undergo mutations and the autophagy hydrolysis pathway of SGs is blocked. Normal SGs gradually change from liquid to gel/solid and persist, eventually inducing various diseases. (C) The typical RBPs in SGs, such as G3BP1, are the main targets of various viruses. The N protein in SARS-COV-2 integrates with G3BP1 into SGs, promoting the degeneration of SGs. In addition, after SARS-COV-2 enters human host cells, the initially synthesized NSP1 may block the channel of host mRNA to enter the 40S subunit but promote viral replication. SG, stress granule; RBP, RNA-binding protein; SARS-COV-2, severe acute respiratory syndrome-coronavirus disease; LLPS, liquid-liquid phase separation; G3BP1, G3BP SG assembly factor 1; TIA1, TIA1 cytotoxic granule associated RNA binding protein; RACK1, receptor for activated C kinase 1; NSP1, non-structural protein 1; PICs, preinitiation complexes; PTM, post-translational modification.
Paper: Pathophysiology of stress granules: An emerging link to diseases (Review). Jihui Wang, et al. Int J Mol Med. 2022 Apr;49(4):44. PMC8846937, F1
Pathway figure: Pathophysiology of stress granules: An emerging link to diseases (Review)
